14,15-DHET
KEGG compound C14775
Also called: (5Z,8Z,11Z)-14,15-Dihydroxyeicosa-5,8,11-trienoic acid; (5Z,8Z,11Z)-14,15-Dihydroxyicosa-5,8,11-trienoic acid

Properties:
- Formula: C20H34O4
- Exact mass: 338.2457
- Mol weight: 338.48

Reactions:
- 14,15-EET + H2O <=> 14,15-DHET (R07108, EC 3.3.2.10)

Pathways:
- Arachidonic acid metabolism (map00590)
- Metabolic pathways (map01100)
- Serotonergic synapse (map04726)

Classification:
- Lipids > FA  Fatty acyls > FA03 Eicosanoids > FA0305 Hydroxy/hydroperoxyeicosatrienoic acids

Cross-references:
- PubChem: 17395773
- ChEBI: 63966
- LIPIDMAPS: LMFA03050010
- J-GLOBAL: J1.455.640K
